A biochemical reaction

[Equation]
ATP + (R)-Lipoate + [Lipoyl-carrier protein]-L-lysine <=> Protein N6-(lipoyl)lysine + AMP + Diphosphate

[Compounds]
- ATP (C00002, C10H16N5O13P3)
- Diphosphate (C00013, H4P2O7)
- AMP (C00020, C10H14N5O7P)
- Protein N6-(lipoyl)lysine (C16237, C8H14NOS2R)
- [Lipoyl-carrier protein]-L-lysine (C16240, NH2R)
- (R)-Lipoate (C16241, C8H14O2S2)

[Substrate-product pairs]
- Protein N6-(lipoyl)lysine / (R)-Lipoate (RC00090)
- Protein N6-(lipoyl)lysine / [Lipoyl-carrier protein]-L-lysine (RC00992)

[Pathways]
- Metabolic pathways (map01100)

This reaction is [lipoyl-carrier protein]-L-lysine:lipoate ligase (AMP-forming).
KEGG reaction R11143

[Enzymes]
- lipoate---protein ligase (EC 6.3.1.20)

[Orthologs]
- lipoate---protein ligase (lplA, lplJ, K03800): E. coli lplA

[Comment]
- two-step reaction (see R07770+R07771)

[Cross-references]
- RHEA: 49291
